GMP catabolic process to allantoin (Mouse)
Organism: Mus musculus
Type: Gene Ontology causal activity model
Gene products: Gda, Nt5c2, Pnp, Uox, Urad, Urah, Xdh

Activities:
1. 5'-nucleotidase activity, enabled by Nt5c2 [sequence orthology: PMID 9371705]
   occurs in: cytosol [PMID 11690631]
   provides input for step 2 (Pnp purine-nucleoside phosphorylase activity) [sequence orthology: GO_REF:0000008, PMID 9371705]

2. purine-nucleoside phosphorylase activity, enabled by Pnp [mutant phenotype: PMID 11783524]
   occurs in: cytosol [PMID 8064675]
   part of: GMP catabolic process (starts with 5'-nucleotidase activity) [PMID 11783524]
   provides input for step 3 (Gda guanine deaminase activity)

3. guanine deaminase activity, enabled by Gda [direct assay: PMID 8064675]
   occurs in: cytosol [PMID 8064675]
   part of: GMP catabolic process (starts with 5'-nucleotidase activity) [PMID 8064675]
   provides input for step 6 (Xdh xanthine dehydrogenase activity); step 5 (Xdh xanthine oxidase activity); step 4 (Xdh xanthine oxidase activity)

4. xanthine oxidase activity, enabled by Xdh [sequence orthology: PMID 3443108]
   occurs in: peroxisome [PMID 3443108]
   part of: GMP catabolic process (starts with 5'-nucleotidase activity) [PMID 30936145]
   provides input for step 7 (Uox urate oxidase activity)

5. xanthine oxidase activity, enabled by Xdh [direct assay: PMID 8226898]
   occurs in: cytosol
   part of: GMP catabolic process (starts with 5'-nucleotidase activity) [PMID 8226898]
   provides input for step 7 (Uox urate oxidase activity)

6. xanthine dehydrogenase activity, enabled by Xdh [direct assay: PMID 8226898]
   occurs in: cytosol
   part of: GMP catabolic process (starts with 5'-nucleotidase activity) [PMID 8226898]
   provides input for step 7 (Uox urate oxidase activity)

7. urate oxidase activity, enabled by Uox [direct assay: PMID 16462750]
   occurs in: peroxisome [PMID 16462750]
   part of: GMP catabolic process (starts with 5'-nucleotidase activity) [PMID 16462750]
   provides input for step 8 (Urah hydroxyisourate hydrolase activity)

8. hydroxyisourate hydrolase activity, enabled by Urah [direct assay: PMID 16462750]
   occurs in: peroxisome [PMID 16462750]
   part of: GMP catabolic process (starts with 5'-nucleotidase activity) [PMID 16462750]
   provides input for step 9 (Urad 2-oxo-4-hydroxy-4-carboxy-5-ureidoimidazoline decarboxylase activity)

9. 2-oxo-4-hydroxy-4-carboxy-5-ureidoimidazoline decarboxylase activity, enabled by Urad [direct assay: PMID 16462750]
   occurs in: peroxisome [PMID 16462750]
   part of: GMP catabolic process (starts with 5'-nucleotidase activity) [PMID 16462750]